Candidate Homo sapiens genes, from OCR of the figure and alias matching: APOB, TG, ABCG8, ABCG5, FETUB
Candidate Mus musculus genes, from OCR of the figure and alias matching: ci, Apob, Tg, Abcg8, Abcg5, Fetub

Caption: Summary of physiological role of credible genes. This graphic summarizes the well characterized role of each gene/protein (see text for additional detail). An intestinal enterocyte is shown in beige on the left with the lumen at the top of the figure; hepatocytes in blue are shown on the right. In both cells, cytosolic and nuclear proteins are shown in purple symbols, while membrane‐associated proteins are shown in brown symbols. TG, triglycerides.
Paper: Population‐based meta‐analysis and gene‐set enrichment identifies FXR/RXR pathway as common to fatty liver disease and serum lipids. Samuel K. Handelman, et al. Hepatol Commun. 2022 Nov;6(11):3120-3131. PMC9592792, F3
Pathway figure: Population‐based meta‐analysis and gene‐set enrichment identifies FXR/RXR pathway as common to fatty liver disease and serum lipids
